Reaction: 3-methylbut-2-enoyl-CoA (MNXM1363971) [side 1] = 3-methylbut-2-enoyl-CoA (MNXM1363971) [side 2]
Mass and charge balanced. Transport between compartments.
Compounds:
- 3-methylbut-2-enoyl-CoA (MNXM1363971; chebi:57344), C26H38N7O17P3S, charge -4, SMILES CC(C)=CC(=O)SCCNC(=O)CCNC(=O)[C@H](O)C(C)(C)COP(=O)([O-])OP(=O)([O-])OC[C@H]1O[C@@H](N2C=NC3=C2N=CN=C3N)[C@H](O)[C@@H]1OP(=O)([O-])[O-]

The same reaction in each source database:
- ModelSEED: Dimethylacryloyl-CoA [inside] = Dimethylacryloyl-CoA [outside]

Names: TR_met47_c_m

Source identifiers: ModelSEED rxn32894
MetaNetX MNXR180228
